VCP (valosin containing protein)
Homo sapiens, PhosphoSitePlus regulatory sites

Protein type: Chaperone; DNA repair, damage; EC 3.6.4.6; Endoplasmic reticulum; Hydrolase
UniProt: P55072

Modified sites with a known effect (11):
- T76 phosphorylation: CIVLSDDtCSDEKIR | domain CDC48_N | function: intracellular localization; protein conformation | process: cell cycle regulation; carcinogenesis, induced; apoptosis, inhibited; cytoskeletal reorganization; transcription, altered | PMID 35430615
- K315 trimethylation: AIAPKREkTHGEVER | domain AAA | function: enzymatic activity, inhibited | note: inhibits ATPase activity | PMID 23349634
- S352 phosphorylation: AATNRPNsIDPALRR | domain AAA | process: apoptosis, inhibited | PMID 16551632
- T509 phosphorylation: KFLKFGMtPSKGVLF | function: molecular association, regulation; intracellular localization; phosphorylation | process: cell cycle regulation | protein binding: OTUB1 (induced); CLN3 (induced) | note: Cdc48 in the stabilization of Cln3 in the nucleus, regulates G1-cyclin activity for cell cycle entry, enhanced pRB phosphorylation | PMID 29950310
- S664 phosphorylation: LKANLRKsPVAKDVD | function: molecular association, regulation; intracellular localization; phosphorylation | process: cell cycle regulation | protein binding: OTUB1 (induced); CLN3 (induced) | note: Cdc48 in the stabilization of Cln3 in the nucleus, regulates G1-cyclin activity for cell cycle entry, enhanced pRB phosphorylation | PMID 29950310
- K696 acetylation: EICQRACkLAIRESI | domain AAA_lid_3 | function: enzymatic activity, induced | PMID 19335618
- S746 phosphorylation: AMRFARRsVSDNDIR | domain Vps4_C | process: apoptosis, inhibited | PMID 16551632
- S748 phosphorylation: RFARRSVsDNDIRKY | domain Vps4_C | process: apoptosis, inhibited | PMID 16551632
- T761 phosphorylation: KYEMFAQtLQQSRGF | domain Vps4_C | function: enzymatic activity, induced | PMID 19335618
- S784 phosphorylation: NQGGAGPsQGSGGGT | function: protein degradation; molecular association, regulation; ubiquitination; intracellular localization; phosphorylation | process: DNA repair, induced; carcinogenesis, inhibited; signaling pathway regulation | protein binding: NPL4 (disrupted); UFD1L (disrupted) | other binding: DNA (disrupted) | PMID 16140914; 32521270; 34680224
- Y805 phosphorylation: EDNDDDLyG______ | function: molecular association, regulation; intracellular localization | protein binding: P130Cas (disrupted) | note: enriched localization in focal adhesions | PMID 29743287
